Curated chemical-gene interactions, Comparative Toxicogenomics Database
Organism: Rattus norvegicus

Interactions in context:
- the compound analog affects the reaction [Oxygen deficiency affects the expression of ESR1 mRNA] (PMID 24333797)
- the compound analog affects the reaction [Oxygen deficiency affects the expression of ESR1 protein] (PMID 24333797)
- the compound analog affects the reaction [Oxygen deficiency results in decreased expression of ESR1 protein] (PMID 24333797)
- the compound analog inhibits the reaction [Oxygen deficiency results in decreased expression of ESR1 mRNA] (PMID 24333797)
- the compound analog affects the reaction [Oxygen deficiency affects the expression of ESR2 mRNA] (PMID 24333797)
- the compound analog affects the reaction [Oxygen deficiency affects the expression of ESR2 protein] (PMID 24333797)
- the compound analog inhibits the reaction [Oxygen deficiency results in decreased expression of ESR2 mRNA] (PMID 24333797)
- the compound analog inhibits the reaction [Oxygen deficiency results in decreased expression of ESR2 protein] (PMID 24333797)

Compound: parthenocissin A (MeSH C549189)
